Left side:
- L-phenylalanine [L-phenylalanine zwitterion]: CHEBI:58095; formula C9H11NO2, charge 0; SMILES [NH3+][C@@H](Cc1ccccc1)C(=O)[O-]
Right side:
- D-phenylalanine [D-phenylalanine zwitterion]: CHEBI:57981; formula C9H11NO2, charge 0; SMILES [NH3+][C@H](Cc1ccccc1)C(=O)[O-]
Reaction SMILES (left to right): [NH3+][C@@H](CC1=CC=CC=C1)C(=O)[O-]>>[NH3+][C@H](CC1=CC=CC=C1)C(=O)[O-]
Status: approved, chemically balanced.

Enzymes curated in Swiss-Prot (2 proteins, 2 organisms):
- Bacillus subtilis (strain 168): racX, Broad specificity amino-acid racemase RacX (P32960; experimental; PMID:28894939)
- Pyrococcus horikoshii (strain ATCC 700860 / DSM 12428 / JCM 9974 / NBRC 100139 / OT-3): PH0138, Broad substrate specificity amino-acid racemase (O57878; experimental; PMID:28343923)

Literature: PMID:28894939

These participants make up RHEA:59804: L-phenylalanine = D-phenylalanine
Gene Ontology function: GO:0047661 amino-acid racemase activity
Specific form of: an L-alpha-amino acid = a D-alpha-amino acid (RHEA:18317)
